The DUF3308 Putative Porin (DUF3308) Family (TC 9.B.172)
========================================================

Transporter Classification Database family. Class 9: Incompletely Characterized Transport Systems; subclass 9.B: Putative transport proteins.

The DUF3308 family consists of putative porins of about 300 aas and about 16 putative transmembrane beta strands.